Dihydroclavaminate (cpd04062) in ModelSEED biochemistry

formula C8H12N2O4, charge 0, mass 200.0; SMILES [NH3+]CC[C@H]1O[C@H]2CC(=O)N2[C@@H]1C(=O)[O-]; InChIKey BONQGFBLZGPXMG-PIYBLCFFSA-N

Synonyms: (2S,3R,5S)-3-(2-azaniumylethyl)-7-oxo-4-oxa-1-azabicyclo[3.2.0]heptane-2-carboxylate; Dihydroclavaminic acid

KEGG C06659; MetaCyc DIHYDROCLAVAMINATE; ChEBI 57301

Formed in:
- O2 + 2-Oxoglutarate + Proclavaminate => H2O + CO2 + Succinate + Dihydroclavaminate (rxn03765, EC 1.14.11.21)
Consumed in:
- O2 + 2-Oxoglutarate + Dihydroclavaminate => H2O + CO2 + Succinate + Clavaminate (rxn03766, EC 1.14.11.21)